Pathway: glycogen biosynthesis
Organism: Leptospira biflexa serovar Patoc (strain Patoc 1 / Ames)

Class: Glycan biosynthesis

Member: Glycogen synthase, gene glgA (LBF_2887), UniProt B0SFJ4, EC 2.4.1.21
  [(1->4)-alpha-D-glucosyl](n) + ADP-alpha-D-glucose = [(1->4)-alpha-D-glucosyl](n+1) + ADP + H(+) [RHEA:18189]
  Evidence for the pathway: by sequence model
